Regulon: TPP regulon
Species: Thauera sp. MZ1T
Database: RegPrecise 3
Biological process: Thiamine biosynthesis
Effector: Thiamine pyrophosphate
Regulator family: RF00059
Regulog: TPP - Various betaproteobacteria
Regulator type: RNA regulatory element
Size: 2 genes in 1 operons
Method: comparative genomics reconstruction; positions are relative to the first gene's start codon

Regulated operons:
- thiD-thiC. Element: GCTCTCGTTGGGGGT... at -88 (score 63.7). Genes: thiD (Tmz1t_3463): Phosphomethylpyrimidine kinase (EC 2.7.4.7); thiC (Tmz1t_3464): Thiamin biosynthesis protein ThiC.
